Curated chemical-gene interactions, Comparative Toxicogenomics Database (part 2 of 7)
Organism: Homo sapiens

- [the compound co-treated with Ozone] results in decreased expression of CDC123 mRNA (PMID 32699268)
- [the compound co-treated with Ozone] results in increased oxidation of CDC34 mRNA (PMID 32699268)
- [the compound co-treated with Ozone] results in increased oxidation of CDC42EP4 mRNA (PMID 32699268)
- [the compound co-treated with Ozone] results in increased oxidation of CDC45 mRNA (PMID 32699268)
- [the compound co-treated with Ozone] results in increased oxidation of CDCA7 mRNA (PMID 32699268)
- [the compound co-treated with Ozone] results in increased oxidation of CDCA7L mRNA (PMID 32699268)
- [the compound co-treated with Ozone] results in increased expression of and results in increased oxidation of CDH1 mRNA (PMID 32699268)
- [the compound co-treated with Ozone] results in increased oxidation of CDH24 mRNA (PMID 32699268)
- [the compound co-treated with Ozone] results in increased expression of CDIN1 mRNA (PMID 32699268)
- [the compound co-treated with Ozone] results in increased oxidation of CDK5RAP1 mRNA (PMID 32699268)
- [the compound co-treated with Ozone] results in increased oxidation of CDK5RAP2 mRNA (PMID 32699268)
- [the compound co-treated with Ozone] affects the expression of and affects the oxidation of CDK5RAP3 mRNA (PMID 32699268)
- [the compound co-treated with Ozone] results in decreased expression of CDK6 mRNA (PMID 32699268)
- [the compound co-treated with Ozone] results in decreased expression of CDK8 mRNA (PMID 32699268)
- [the compound co-treated with Ozone] results in increased oxidation of CDKAL1 mRNA (PMID 32699268)
- [the compound co-treated with Ozone] results in increased oxidation of CDKN1A mRNA (PMID 32699268)
- [the compound co-treated with Ozone] results in increased expression of CDS2 mRNA (PMID 32699268)
- [the compound co-treated with Ozone] results in decreased expression of CELF1 mRNA (PMID 32699268)
- [the compound co-treated with Ozone] results in increased expression of CEMIP2 mRNA (PMID 32699268)
- [the compound co-treated with Ozone] results in increased expression of CEMP1 mRNA (PMID 32699268)
- [the compound co-treated with Ozone] results in increased oxidation of CENPF mRNA (PMID 32699268)
- [the compound co-treated with Ozone] results in increased oxidation of CENPT mRNA (PMID 32699268)
- [the compound co-treated with Ozone] results in increased oxidation of CENPV mRNA (PMID 32699268)
- [the compound co-treated with Ozone] results in increased expression of CEP120 mRNA (PMID 32699268)
- [the compound co-treated with Ozone] results in increased oxidation of CEP128 mRNA (PMID 32699268)
- [the compound co-treated with Ozone] results in increased oxidation of CEP152 mRNA (PMID 32699268)
- [the compound co-treated with Ozone] results in increased oxidation of CEP350 mRNA (PMID 32699268)
- [the compound co-treated with Ozone] results in increased expression of CEP57 mRNA (PMID 32699268)
- [the compound co-treated with Ozone] results in decreased expression of and results in increased oxidation of CEP78 mRNA (PMID 32699268)
- [the compound co-treated with Ozone] results in increased oxidation of CEP85 mRNA (PMID 32699268)
- [the compound co-treated with Ozone] affects the expression of CEPT1 mRNA (PMID 32699268)
- [the compound co-treated with Ozone] results in increased oxidation of CES2 mRNA (PMID 32699268)
- [the compound co-treated with Ozone] results in increased expression of CETN3 mRNA (PMID 32699268)
- [the compound co-treated with Ozone] results in increased oxidation of CHCHD3 mRNA (PMID 32699268)
- [the compound co-treated with Ozone] results in increased oxidation of CHCHD6 mRNA (PMID 32699268)
- [the compound co-treated with Ozone] results in increased oxidation of CHCHD7 mRNA (PMID 32699268)
- [the compound co-treated with Ozone] results in increased oxidation of CHD2 mRNA (PMID 32699268)
- [the compound co-treated with Ozone] results in decreased expression of and results in increased oxidation of CHD3 mRNA (PMID 32699268)
- [the compound co-treated with Ozone] results in decreased expression of and results in increased oxidation of CHD4 mRNA (PMID 32699268)
- [the compound co-treated with Ozone] results in increased oxidation of CHD7 mRNA (PMID 32699268)
- [the compound co-treated with Ozone] affects the expression of and affects the oxidation of CHD8 mRNA (PMID 32699268)
- [the compound co-treated with Ozone] results in increased expression of CHI3L1 mRNA (PMID 32699268)
- [the compound co-treated with Ozone] results in increased oxidation of CHMP7 mRNA (PMID 32699268)
- [the compound co-treated with Ozone] results in increased oxidation of CHN1 mRNA (PMID 32699268)
- [the compound co-treated with Ozone] results in decreased expression of CHORDC1 mRNA (PMID 32699268)
- [the compound co-treated with Ozone] results in increased expression of CHTF18 mRNA (PMID 32699268)
- [the compound co-treated with Ozone] results in increased oxidation of CIAO3 mRNA (PMID 32699268)
- [the compound co-treated with Ozone] results in increased expression of and results in increased oxidation of CIZ1 mRNA (PMID 32699268)
- [the compound co-treated with Ozone] results in increased oxidation of CKAP5 mRNA (PMID 32699268)
- [the compound co-treated with Ozone] results in increased oxidation of CLASP1 mRNA (PMID 32699268)
- [the compound co-treated with Ozone] results in increased expression of and results in increased oxidation of CLASRP mRNA (PMID 32699268)
- [the compound co-treated with Ozone] results in increased oxidation of CLCN3 mRNA (PMID 32699268)
- [the compound co-treated with Ozone] results in decreased expression of and results in increased oxidation of CLCN7 mRNA (PMID 32699268)
- [the compound co-treated with Ozone] results in increased expression of CLDN11 mRNA (PMID 32699268)
- [the compound co-treated with Ozone] results in increased expression of CLDN12 mRNA (PMID 32699268)
- [the compound co-treated with Ozone] results in decreased expression of and results in increased oxidation of CLDND1 mRNA (PMID 32699268)
- [the compound co-treated with Ozone] results in increased oxidation of CLIP1 mRNA (PMID 32699268)
- [the compound co-treated with Ozone] results in increased oxidation of CLIP4 mRNA (PMID 32699268)
- [the compound co-treated with Ozone] results in decreased expression of and results in increased oxidation of CLK1 mRNA (PMID 32699268)
- [the compound co-treated with Ozone] results in increased oxidation of CLK4 mRNA (PMID 32699268)
- [the compound co-treated with Ozone] results in increased oxidation of CLMP mRNA (PMID 32699268)
- [the compound co-treated with Ozone] results in increased expression of and results in increased oxidation of CLN3 mRNA (PMID 32699268)
- [the compound co-treated with Ozone] results in increased expression of CLOCK mRNA (PMID 32699268)
- [the compound co-treated with Ozone] results in increased oxidation of CLPB mRNA (PMID 32699268)
- [the compound co-treated with Ozone] results in increased oxidation of CLPP mRNA (PMID 32699268)
- [the compound co-treated with Ozone] results in increased oxidation of CLPTM1 mRNA (PMID 32699268)
- [the compound co-treated with Ozone] results in decreased expression of CLTCL1 mRNA (PMID 32699268)
- [the compound co-treated with Ozone] results in decreased expression of CLUH mRNA (PMID 32699268)
- [the compound co-treated with Ozone] results in increased oxidation of CNOT8 mRNA (PMID 32699268)
- [the compound co-treated with Ozone] results in increased oxidation of CNP mRNA (PMID 32699268)
- [the compound co-treated with Ozone] results in increased oxidation of CNTNAP1 mRNA (PMID 32699268)
- [the compound co-treated with Ozone] results in increased expression of CNTRL mRNA (PMID 32699268)
- [the compound co-treated with Ozone] results in increased oxidation of COG2 mRNA (PMID 32699268)
- [the compound co-treated with Ozone] results in decreased expression of COG4 mRNA (PMID 32699268)
- [the compound co-treated with Ozone] results in decreased expression of and results in increased oxidation of COL12A1 mRNA (PMID 32699268)
- [the compound co-treated with Ozone] results in decreased expression of and results in increased oxidation of COL17A1 mRNA (PMID 32699268)
- [the compound co-treated with Ozone] results in increased expression of COL1A1 mRNA (PMID 32699268)
- [the compound co-treated with Ozone] affects the expression of and affects the oxidation of COL4A6 mRNA (PMID 32699268)
- [the compound co-treated with Ozone] results in decreased expression of COL5A2 mRNA (PMID 32699268)
- [the compound co-treated with Ozone] results in increased oxidation of COPA mRNA (PMID 32699268)
- [the compound co-treated with Ozone] results in increased oxidation of COPG2 mRNA (PMID 32699268)
- [the compound co-treated with Ozone] results in increased oxidation of COPS4 mRNA (PMID 32699268)
- [the compound co-treated with Ozone] results in increased oxidation of COPZ1 mRNA (PMID 32699268)
- [the compound co-treated with Ozone] results in increased expression of CORO1C mRNA (PMID 32699268)
- [the compound co-treated with Ozone] results in increased expression of CORO7 mRNA (PMID 32699268)
- [the compound co-treated with Ozone] results in increased oxidation of COX7B mRNA (PMID 32699268)
- [the compound co-treated with Ozone] results in increased oxidation of CPEB4 mRNA (PMID 32699268)
- [the compound co-treated with Ozone] results in decreased expression of CPLANE1 mRNA (PMID 32699268)
- [the compound co-treated with Ozone] results in increased oxidation of CPS1 mRNA (PMID 32699268)
- [the compound co-treated with Ozone] results in decreased expression of CPT1B mRNA (PMID 32699268)
- [the compound co-treated with Ozone] results in increased oxidation of CRACD mRNA (PMID 32699268)
- [the compound co-treated with Ozone] results in increased oxidation of CREB1 mRNA (PMID 32699268)
- [the compound co-treated with Ozone] results in increased expression of CRELD2 mRNA (PMID 32699268)
- [the compound co-treated with Ozone] results in increased oxidation of CRLS1 mRNA (PMID 32699268)
- [the compound co-treated with Ozone] results in increased expression of CRY1 mRNA (PMID 32699268)
- [the compound co-treated with Ozone] results in increased expression of CSNK1G3 mRNA (PMID 32699268)
- [the compound co-treated with Ozone] results in increased oxidation of CSNK2A1 mRNA (PMID 32699268)
- [the compound co-treated with Ozone] results in decreased expression of and results in increased oxidation of CSRNP1 mRNA (PMID 32699268)
- [the compound co-treated with Ozone] results in decreased expression of CSRP1 mRNA (PMID 32699268)
- [the compound co-treated with Ozone] results in increased oxidation of CSTF1 mRNA (PMID 32699268)
- [the compound co-treated with Ozone] results in increased oxidation of CSTPP1 mRNA (PMID 32699268)
- [the compound co-treated with Ozone] results in increased oxidation of CTBP1 mRNA (PMID 32699268)
- [the compound co-treated with Ozone] results in decreased expression of CTC1 mRNA (PMID 32699268)
- [the compound co-treated with Ozone] results in decreased expression of CTCF mRNA (PMID 32699268)
- [the compound co-treated with Ozone] results in increased oxidation of CTDSP1 mRNA (PMID 32699268)
- [the compound co-treated with Ozone] results in increased expression of and results in increased oxidation of CTNNA1 mRNA (PMID 32699268)
- [the compound co-treated with Ozone] results in increased oxidation of CTNNAL1 mRNA (PMID 32699268)
- [the compound co-treated with Ozone] affects the expression of and affects the oxidation of CTNNB1 mRNA (PMID 32699268)
- [the compound co-treated with Ozone] results in increased expression of and results in increased oxidation of CTNND1 mRNA (PMID 32699268)
- [the compound co-treated with Ozone] results in decreased expression of and results in increased oxidation of CTPS1 mRNA (PMID 32699268)
- [the compound co-treated with Ozone] results in increased oxidation of CTSD mRNA (PMID 32699268)
- [the compound co-treated with Ozone] results in increased expression of CUEDC1 mRNA (PMID 32699268)
- [the compound co-treated with Ozone] results in increased oxidation of CUL3 mRNA (PMID 32699268)
- [the compound co-treated with Ozone] results in decreased expression of CUL4A mRNA (PMID 32699268)
- [the compound co-treated with Ozone] results in increased oxidation of CUX1 mRNA (PMID 32699268)
- [the compound co-treated with Ozone] results in increased oxidation of CXXC1 mRNA (PMID 32699268)
- [the compound co-treated with Ozone] results in decreased expression of CYB561D1 mRNA (PMID 32699268)
- [the compound co-treated with Ozone] results in increased expression of CYB5B mRNA (PMID 32699268)
- [the compound co-treated with Ozone] results in increased oxidation of CYB5D1 mRNA (PMID 32699268)
- [the compound co-treated with Ozone] results in increased oxidation of CYP1A1 mRNA (PMID 32699268)
- [the compound co-treated with Ozone] results in increased oxidation of CYP4B1 mRNA (PMID 32699268)
- [the compound co-treated with Ozone] results in increased oxidation of CYTH1 mRNA (PMID 32699268)
- [the compound co-treated with Ozone] results in decreased expression of CYTOR mRNA (PMID 32699268)
- [the compound co-treated with Ozone] results in decreased expression of DAG1 mRNA (PMID 32699268)
- [the compound co-treated with Ozone] results in increased oxidation of DARS1 mRNA (PMID 32699268)
- [the compound co-treated with Ozone] affects the expression of DARS2 mRNA (PMID 32699268)
- [the compound co-treated with Ozone] results in increased oxidation of DAXX mRNA (PMID 32699268)
- [the compound co-treated with Ozone] results in increased oxidation of DBF4 mRNA (PMID 32699268)
- [the compound co-treated with Ozone] results in decreased expression of DCAF11 mRNA (PMID 32699268)
- [the compound co-treated with Ozone] results in increased oxidation of DCAF12 mRNA (PMID 32699268)
- [the compound co-treated with Ozone] results in decreased expression of DCAF13 mRNA (PMID 32699268)
- [the compound co-treated with Ozone] results in decreased expression of DCAKD mRNA (PMID 32699268)
- [the compound co-treated with Ozone] results in increased oxidation of DCK mRNA (PMID 32699268)
- [the compound co-treated with Ozone] results in increased oxidation of DCTD mRNA (PMID 32699268)
- [the compound co-treated with Ozone] results in increased oxidation of DCTN1 mRNA (PMID 32699268)
- [the compound co-treated with Ozone] results in increased oxidation of DCTN2 mRNA (PMID 32699268)
- [the compound co-treated with Ozone] results in decreased expression of and results in increased oxidation of DCUN1D5 mRNA (PMID 32699268)
- [the compound co-treated with Ozone] results in increased expression of DDIAS mRNA (PMID 32699268)
- [the compound co-treated with Ozone] results in increased expression of DDOST mRNA (PMID 32699268)
- [the compound co-treated with Ozone] results in increased expression of DDX10 mRNA (PMID 32699268)
- [the compound co-treated with Ozone] results in decreased expression of and results in increased oxidation of DDX17 mRNA (PMID 32699268)
- [the compound co-treated with Ozone] results in increased oxidation of DDX23 mRNA (PMID 32699268)
- [the compound co-treated with Ozone] affects the expression of and affects the oxidation of DDX3X mRNA (PMID 32699268)
- [the compound co-treated with Ozone] results in increased oxidation of DDX41 mRNA (PMID 32699268)
- [the compound co-treated with Ozone] results in increased oxidation of DDX42 mRNA (PMID 32699268)
- [the compound co-treated with Ozone] results in increased oxidation of DDX46 mRNA (PMID 32699268)
- [the compound co-treated with Ozone] affects the expression of and affects the oxidation of DDX5 mRNA (PMID 32699268)
- [the compound co-treated with Ozone] results in increased oxidation of DDX55 mRNA (PMID 32699268)
- [the compound co-treated with Ozone] results in increased oxidation of DDX56 mRNA (PMID 32699268)
- [the compound co-treated with Ozone] results in increased oxidation of DENND3 mRNA (PMID 32699268)
- [the compound co-treated with Ozone] results in decreased expression of DET1 mRNA (PMID 32699268)
- [the compound co-treated with Ozone] results in decreased expression of DEXI mRNA (PMID 32699268)
- [the compound co-treated with Ozone] results in increased oxidation of DGCR8 mRNA (PMID 32699268)
- [the compound co-treated with Ozone] results in increased oxidation of DGKA mRNA (PMID 32699268)
- [the compound co-treated with Ozone] results in decreased expression of DGKH mRNA (PMID 32699268)
- [the compound co-treated with Ozone] results in decreased expression of and results in increased oxidation of DGLUCY mRNA (PMID 32699268)
- [the compound co-treated with Ozone] results in increased oxidation of DHCR24 mRNA (PMID 32699268)
- [the compound co-treated with Ozone] results in increased expression of DHPS mRNA (PMID 32699268)
- [the compound co-treated with Ozone] results in increased oxidation of DHX30 mRNA (PMID 32699268)
- [the compound co-treated with Ozone] results in increased oxidation of DHX9 mRNA (PMID 32699268)
- [the compound co-treated with Ozone] results in increased expression of DIS3L2 mRNA (PMID 32699268)
- [the compound co-treated with Ozone] results in increased oxidation of DKK3 mRNA (PMID 32699268)
- [the compound co-treated with Ozone] results in increased oxidation of DLC1 mRNA (PMID 32699268)
- [the compound co-treated with Ozone] results in increased expression of DLD mRNA (PMID 32699268)
- [the compound co-treated with Ozone] results in decreased expression of DMBT1 mRNA (PMID 32699268)
- [the compound co-treated with Ozone] results in increased oxidation of DMRTA2 mRNA (PMID 32699268)
- [the compound co-treated with Ozone] results in increased oxidation of DNAJA3 mRNA (PMID 32699268)
- [the compound co-treated with Ozone] results in increased oxidation of DNAJB1 mRNA (PMID 32699268)
- [the compound co-treated with Ozone] results in increased oxidation of DNAJB4 mRNA (PMID 32699268)
- [the compound co-treated with Ozone] results in increased oxidation of DNAJB6 mRNA (PMID 32699268)
- [the compound co-treated with Ozone] results in increased oxidation of DNAJC13 mRNA (PMID 32699268)
- [the compound co-treated with Ozone] results in increased oxidation of DNAJC9-AS1 mRNA (PMID 32699268)
- [the compound co-treated with Ozone] results in decreased expression of DNM1L mRNA (PMID 32699268)
- [the compound co-treated with Ozone] results in decreased expression of and results in increased oxidation of DNM2 mRNA (PMID 32699268)
- [the compound co-treated with Ozone] results in decreased expression of and results in increased oxidation of DNPEP mRNA (PMID 32699268)
- [the compound co-treated with Ozone] results in increased oxidation of DOCK4 mRNA (PMID 32699268)
- [the compound co-treated with Ozone] results in increased oxidation of DOCK9 mRNA (PMID 32699268)
- [the compound co-treated with Ozone] results in decreased expression of DOP1A mRNA (PMID 32699268)
- [the compound co-treated with Ozone] results in increased expression of DPF2 mRNA (PMID 32699268)
- [the compound co-treated with Ozone] results in increased oxidation of DPH2 mRNA (PMID 32699268)
- [the compound co-treated with Ozone] results in decreased expression of DPP8 mRNA (PMID 32699268)
- [the compound co-treated with Ozone] results in increased expression of DPP9 mRNA (PMID 32699268)
- [the compound co-treated with Ozone] results in decreased expression of DRC11 mRNA (PMID 32699268)
- [the compound co-treated with Ozone] results in increased oxidation of DROSHA mRNA (PMID 32699268)
- [the compound co-treated with Ozone] affects the expression of DSN1 mRNA (PMID 32699268)
- [the compound co-treated with Ozone] results in decreased expression of DST mRNA (PMID 32699268)
- [the compound co-treated with Ozone] results in increased oxidation of DTNB mRNA (PMID 32699268)
- [the compound co-treated with Ozone] results in decreased expression of DTWD1 mRNA (PMID 32699268)
- [the compound co-treated with Ozone] results in increased oxidation of DUS2 mRNA (PMID 32699268)
- [the compound co-treated with Ozone] results in decreased expression of DUS4L mRNA (PMID 32699268)
- [the compound co-treated with Ozone] results in decreased expression of DUSP2 mRNA (PMID 32699268)
- [the compound co-treated with Ozone] results in decreased expression of DUSP7 mRNA (PMID 32699268)
- [the compound co-treated with Ozone] results in increased oxidation of DVL2 mRNA (PMID 32699268)
- [the compound co-treated with Ozone] affects the expression of and affects the oxidation of DYNC1H1 mRNA (PMID 32699268)
- [the compound co-treated with Ozone] results in increased oxidation of DYNC1I2 mRNA (PMID 32699268)
- [the compound co-treated with Ozone] results in increased oxidation of DYNC1LI1 mRNA (PMID 32699268)
- [the compound co-treated with Ozone] results in increased oxidation of DYNC1LI2 mRNA (PMID 32699268)
- [the compound co-treated with Ozone] results in increased oxidation of E2F3 mRNA (PMID 32699268)
- [the compound co-treated with Ozone] results in increased oxidation of E2F6 mRNA (PMID 32699268)
- [the compound co-treated with Ozone] results in increased oxidation of E2F7 mRNA (PMID 32699268)
- [the compound co-treated with Ozone] results in decreased expression of and results in increased oxidation of EARS2 mRNA (PMID 32699268)
- [the compound co-treated with Ozone] results in increased expression of ECD mRNA (PMID 32699268)
- [the compound co-treated with Ozone] results in decreased expression of ECH1 mRNA (PMID 32699268)
- [the compound co-treated with Ozone] results in increased oxidation of ECHDC1 mRNA (PMID 32699268)
- [the compound co-treated with Ozone] results in decreased expression of ECPAS mRNA (PMID 32699268)
- [the compound co-treated with Ozone] results in increased expression of ECT2 mRNA (PMID 32699268)
- [the compound co-treated with Ozone] results in increased oxidation of EDNRA mRNA (PMID 32699268)
- [the compound co-treated with Ozone] results in increased expression of EDRF1 mRNA (PMID 32699268)
- [the compound co-treated with Ozone] results in decreased expression of EEF1A1 mRNA (PMID 32699268)
- [the compound co-treated with Ozone] results in increased oxidation of EEF1D mRNA (PMID 32699268)
- [the compound co-treated with Ozone] results in increased oxidation of EFEMP1 mRNA (PMID 32699268)
- [the compound co-treated with Ozone] affects the expression of EFHC1 mRNA (PMID 32699268)
- [the compound co-treated with Ozone] results in increased oxidation of EFL1 mRNA (PMID 32699268)
- [the compound co-treated with Ozone] results in increased oxidation of EFTUD2 mRNA (PMID 32699268)
- [the compound co-treated with Ozone] results in increased expression of EGFR mRNA (PMID 32699268)
- [the compound co-treated with Ozone] results in decreased expression of and results in increased oxidation of EHBP1 mRNA (PMID 32699268)
- [the compound co-treated with Ozone] results in increased oxidation of EHHADH mRNA (PMID 32699268)
- [the compound co-treated with Ozone] results in increased oxidation of EHMT1 mRNA (PMID 32699268)
- [the compound co-treated with Ozone] results in increased oxidation of EI24 mRNA (PMID 32699268)
- [the compound co-treated with Ozone] results in decreased expression of EIF1 mRNA (PMID 32699268)
- [the compound co-treated with Ozone] results in increased oxidation of EIF2B5 mRNA (PMID 32699268)
- [the compound co-treated with Ozone] results in increased oxidation of EIF2D mRNA (PMID 32699268)
- [the compound co-treated with Ozone] results in increased oxidation of EIF3C mRNA (PMID 32699268)
- [the compound co-treated with Ozone] affects the expression of and affects the oxidation of EIF4A1 mRNA (PMID 32699268)
- [the compound co-treated with Ozone] results in decreased expression of and results in increased oxidation of EIF4A2 mRNA (PMID 32699268)
- [the compound co-treated with Ozone] results in increased oxidation of EIF4EBP1 mRNA (PMID 32699268)
- [the compound co-treated with Ozone] results in decreased expression of and results in increased oxidation of EIF4G1 mRNA (PMID 32699268)
- [the compound co-treated with Ozone] results in decreased expression of EIF4G2 mRNA (PMID 32699268)
- [the compound co-treated with Ozone] results in increased oxidation of EIF5B mRNA (PMID 32699268)
- [the compound co-treated with Ozone] results in increased oxidation of EIPR1 mRNA (PMID 32699268)
- [the compound co-treated with Ozone] results in increased oxidation of ELAC2 mRNA (PMID 32699268)
- [the compound co-treated with Ozone] results in increased expression of and results in increased oxidation of ELF2 mRNA (PMID 32699268)
- [the compound co-treated with Ozone] results in increased expression of ELOC mRNA (PMID 32699268)
- [the compound co-treated with Ozone] results in increased expression of ELOVL1 mRNA (PMID 32699268)
- [the compound co-treated with Ozone] results in increased oxidation of ELP3 mRNA (PMID 32699268)
- [the compound co-treated with Ozone] results in increased expression of ELP4 mRNA (PMID 32699268)
- [the compound co-treated with Ozone] results in increased expression of and results in increased oxidation of ELP5 mRNA (PMID 32699268)
- [the compound co-treated with Ozone] results in decreased expression of EML1 mRNA (PMID 32699268)
- [the compound co-treated with Ozone] results in decreased expression of ENC1 mRNA (PMID 32699268)
- [the compound co-treated with Ozone] affects the expression of ENOSF1 mRNA (PMID 32699268)
- [the compound co-treated with Ozone] results in increased expression of EOGT mRNA (PMID 32699268)
- [the compound co-treated with Ozone] results in increased expression of EP400 mRNA (PMID 32699268)
- [the compound co-treated with Ozone] results in increased expression of EPB41L1 mRNA (PMID 32699268)
- [the compound co-treated with Ozone] results in increased oxidation of EPPK1 mRNA (PMID 32699268)
- [the compound co-treated with Ozone] affects the expression of and affects the oxidation of EPS15L1 mRNA (PMID 32699268)
- [the compound co-treated with Ozone] results in decreased expression of and results in increased oxidation of EPS8 mRNA (PMID 32699268)
- [the compound co-treated with Ozone] results in increased oxidation of EPS8L1 mRNA (PMID 32699268)
- [the compound co-treated with Ozone] results in increased oxidation of EPS8L2 mRNA (PMID 32699268)
- [the compound co-treated with Ozone] results in increased oxidation of ERBB2 mRNA (PMID 32699268)
- [the compound co-treated with Ozone] results in decreased expression of ERC1 mRNA (PMID 32699268)
- [the compound co-treated with Ozone] results in increased oxidation of ERCC1 mRNA (PMID 32699268)
- [the compound co-treated with Ozone] results in increased expression of ERCC2 mRNA (PMID 32699268)
- [the compound co-treated with Ozone] results in increased oxidation of ERCC6 mRNA (PMID 32699268)
- [the compound co-treated with Ozone] results in decreased expression of EREG mRNA (PMID 32699268)
- [the compound co-treated with Ozone] results in increased oxidation of ERLEC1 mRNA (PMID 32699268)
- [the compound co-treated with Ozone] results in increased oxidation of ESYT2 mRNA (PMID 32699268)
- [the compound co-treated with Ozone] results in increased expression of ETFA mRNA (PMID 32699268)
- [the compound co-treated with Ozone] results in increased expression of ETV1 mRNA (PMID 32699268)
- [the compound co-treated with Ozone] results in increased oxidation of EVPL mRNA (PMID 32699268)
- [the compound co-treated with Ozone] results in decreased expression of EWSR1 mRNA (PMID 32699268)
- [the compound co-treated with Ozone] results in increased oxidation of EXO1 mRNA (PMID 32699268)
- [the compound co-treated with Ozone] results in increased oxidation of EXOC3 mRNA (PMID 32699268)
- [the compound co-treated with Ozone] results in increased oxidation of EXOC4 mRNA (PMID 32699268)
- [the compound co-treated with Ozone] results in increased oxidation of EXOSC5 mRNA (PMID 32699268)
- [the compound co-treated with Ozone] affects the expression of EYA1 mRNA (PMID 32699268)
- [the compound co-treated with Ozone] results in increased oxidation of EZR mRNA (PMID 32699268)
- [the compound co-treated with Ozone] results in increased expression of F11R mRNA (PMID 32699268)
- [the compound co-treated with Ozone] results in increased oxidation of FAH mRNA (PMID 32699268)
- [the compound co-treated with Ozone] results in increased expression of FAM114A1 mRNA (PMID 32699268)
- [the compound co-treated with Ozone] results in increased oxidation of FAM133B mRNA (PMID 32699268)
- [the compound co-treated with Ozone] results in increased expression of FAM193A mRNA (PMID 32699268)
- [the compound co-treated with Ozone] results in increased oxidation of FAM216A mRNA (PMID 32699268)
- [the compound co-treated with Ozone] results in decreased expression of FAM47E-STBD1 mRNA (PMID 32699268)

Compound: Volatile Organic Compounds (MeSH D055549)
